Organism: Homo sapiens
Category: Drug Action

Compounds and other labels in the diagram
Ertapenem

Pathway: Ertapenem Drug Metabolism Action Pathway (SMP0142763)